Reaction: 1-hexadecanoyl-2-5,8,11,14,17-eicosapentaenoyl-sn-glycerol-3-phosphate + ethanolamine = Phosphatidylethanolamine(16:0/20:5(5Z,8Z,11Z,14Z,17Z)) + H2O
Not balanced or not checked.
Compounds:
- 1-hexadecanoyl-2-5,8,11,14,17-eicosapentaenoyl-sn-glycerol-3-phosphate (MNXM1093531; biggM:pa160205n3)
- ethanolamine (MNXM218; chebi:57603), C2H8NO, charge 1, SMILES [NH3+]CCO
- Phosphatidylethanolamine(16:0/20:5(5Z,8Z,11Z,14Z,17Z)) (MNXM1093853; biggM:pe160205n3)
- H2O (WATER; mnx:WATER), H2O, charge 0, SMILES [H]O[H]

The same reaction in each source database:
- BiGG: Ethanolamine + H+ + 1-hexadecanoyl-2-5,8,11,14,17-eicosapentaenoyl-sn-glycerol-3-phosphate = H2O H2O + Phosphatidylethanolamine(16:0/20:5(5Z,8Z,11Z,14Z,17Z))

Names: Phospholipase D (16:0/20:5(5Z,8Z,11Z,14Z,17Z)) (phosphatidylethanolamine)

Source identifiers: BiGG PLDPE_PALM_EPA_c
MetaNetX MNXR162249
